Pathway: glycolysis
Organism: Bacteroides fragilis (strain ATCC 25285 / DSM 2151 / CCUG 4856 / JCM 11019 / LMG 10263 / NCTC 9343 / Onslow / VPI 2553 / EN-2)

Class: Carbohydrate degradation

Sub-pathway: D-glyceraldehyde 3-phosphate and glycerone phosphate from D-glucose
Step 2 of 4: Glucose-6-phosphate isomerase, gene pgi (BF3604), UniProt Q5L9E3, EC 5.3.1.9
  alpha-D-glucose 6-phosphate = beta-D-fructose 6-phosphate [RHEA:11816]
  Location: Cytoplasm
  Evidence for the pathway: by sequence model

Sub-pathway: D-glyceraldehyde 3-phosphate from glycerone phosphate
Step 1 of 1: Triosephosphate isomerase, gene tpiA (BF3729), UniProt Q5L923, EC 5.3.1.1
  D-glyceraldehyde 3-phosphate = dihydroxyacetone phosphate [RHEA:18585]
  Location: Cytoplasm
  Evidence for the pathway: by sequence model

Sub-pathway: pyruvate from D-glyceraldehyde 3-phosphate
Step 3 of 5: 2,3-bisphosphoglycerate-dependent phosphoglycerate mutase, gene gpmA (BF3091), UniProt Q5LAT7, EC 5.4.2.11
  (2R)-2-phosphoglycerate = (2R)-3-phosphoglycerate [RHEA:15901]
  Function: Catalyzes the interconversion of 2-phosphoglycerate and 3-phosphoglycerate.
  Evidence for the pathway: by sequence model
Step 3 of 5: 2,3-bisphosphoglycerate-independent phosphoglycerate mutase, gene gpmI (BF0241), UniProt Q5LIL0, EC 5.4.2.12
  (2R)-2-phosphoglycerate = (2R)-3-phosphoglycerate [RHEA:15901]
  Cofactors: Mn(2+)
  Evidence for the pathway: by sequence model
Step 4 of 5: Enolase, gene eno (BF1155), UniProt Q5LG64, EC 4.2.1.11
  (2R)-2-phosphoglycerate = phosphoenolpyruvate + H2O [RHEA:10164]
  Cofactors: Mg(2+)
  Location: Cytoplasm. Secreted. Cell surface
  Evidence for the pathway: by sequence model
